Left side:
- decanoyl-CoA [decanoyl-CoA(4−)]: CHEBI:61430; formula C31H50N7O17P3S, charge -4; SMILES CCCCCCCCCC(=O)SCCNC(=O)CCNC(=O)[C@H](O)C(C)(C)COP(=O)([O-])OP(=O)([O-])OC[C@H]1O[C@@H](n2cnc3c(N)ncnc32)[C@H](O)[C@@H]1OP(=O)([O-])[O-]
- FAD [FAD(3−)]: CHEBI:57692; formula C27H30N9O15P2, charge -3; SMILES Cc1cc2nc3c(=O)[n-]c(=O)nc-3n(C[C@H](O)[C@H](O)[C@H](O)COP(=O)([O-])OP(=O)([O-])OC[C@H]3O[C@@H](n4cnc5c(N)ncnc54)[C@H](O)[C@@H]3O)c2cc1C
- H(+) [hydron]: CHEBI:15378; formula H, charge 1; SMILES [H+]
Right side:
- (2E)-decenoyl-CoA [trans-dec-2-enoyl-CoA(4−)]: CHEBI:61406; formula C31H48N7O17P3S, charge -4; SMILES CCCCCCC/C=C/C(=O)SCCNC(=O)CCNC(=O)[C@H](O)C(C)(C)COP(=O)([O-])OP(=O)([O-])OC[C@H]1O[C@@H](n2cnc3c(N)ncnc32)[C@H](O)[C@@H]1OP(=O)([O-])[O-]
- FADH2 [FADH2(2−)]: CHEBI:58307; formula C27H33N9O15P2, charge -2; SMILES Cc1cc2c(cc1C)N(C[C@H](O)[C@H](O)[C@H](O)COP(=O)([O-])OP(=O)([O-])OC[C@H]1O[C@@H](n3cnc4c(N)ncnc43)[C@H](O)[C@@H]1O)c1[nH]c(=O)[nH]c(=O)c1N2
Reaction SMILES (left to right): CCCCCCCCCC(=O)SCCNC(=O)CCNC(=O)[C@H](O)C(C)(C)COP(=O)([O-])OP(=O)([O-])OC[C@H]1O[C@@H](N2C=NC3=C(N)N=CN=C32)[C@H](O)[C@@H]1OP(=O)([O-])[O-].CC1=CC2=C(C=C1C)N(C[C@H](O)[C@H](O)[C@H](O)COP(=O)([O-])OP(=O)([O-])OC[C@H]1O[C@@H](N3C=NC4=C3N=CN=C4N)[C@H](O)[C@@H]1O)C1=NC(=O)[N-]C(=O)C1=N2.[H+]>>CCCCCCC/C=C/C(=O)SCCNC(=O)CCNC(=O)[C@H](O)C(C)(C)COP(=O)([O-])OP(=O)([O-])OC[C@H]1O[C@@H](N2C=NC3=C(N)N=CN=C32)[C@H](O)[C@@H]1OP(=O)([O-])[O-].CC1=CC2=C(C=C1C)N(C[C@H](O)[C@H](O)[C@H](O)COP(=O)([O-])OP(=O)([O-])OC[C@H]1O[C@@H](N3C=NC4=C3N=CN=C4N)[C@H](O)[C@@H]1O)C1=C(N2)C(=O)NC(=O)N1
Status: approved, chemically balanced.

These participants make up RHEA:28354: decanoyl-CoA + FAD + H(+) = (2E)-decenoyl-CoA + FADH2
Cross-references: Reactome R-HSA-77345.4; KEGG R04754
Specific form of: a 2,3-saturated acyl-CoA + FAD + H(+) = a (2E)-enoyl-CoA + FADH2 (RHEA:44700)
